Reactions with no subsystem in an unnamed organism
Subsystem of Haiman2020 - Pyruvate Kinase Regulatory Model of Erythrocyte Glycolysis (BioModels MODEL2012150002), a genome-scale metabolic model of an unnamed organism. It holds 20 reactions.

1. Hexokinase (D-glucose:ATP), EC 2.7.1.1, 2.7.1.2
   ATP + D-Glucose ⇌ ADP + D-Glucose 6-phosphate + H+  (cytosol)

2. Glucose-6-phosphate isomerase, EC 5.3.1.9
   D-Glucose 6-phosphate ⇌ D-Fructose 6-phosphate  (cytosol)

3. Phosphofructokinase, EC 2.7.1.11
   ATP + D-Fructose 6-phosphate ⇌ ADP + D-Fructose 1,6-bisphosphate + H+  (cytosol)

4. Fructose-bisphosphate aldolase, EC 4.1.2.13
   D-Fructose 1,6-bisphosphate ⇌ Dihydroxyacetone phosphate + Glyceraldehyde 3-phosphate  (cytosol)

5. Triose-phosphate isomerase, EC 5.3.1.1
   Dihydroxyacetone phosphate ⇌ Glyceraldehyde 3-phosphate  (cytosol)

6. Glyceraldehyde-3-phosphate dehydrogenase, EC 1.2.1.12, 1.2.1.59
   Glyceraldehyde 3-phosphate + NAD+ + Phosphate ⇌ 3-Phospho-D-glyceroyl phosphate + H+ + NADH  (cytosol)

7. Phosphoglycerate kinase, EC 2.7.2.3
   3-Phospho-D-glyceroyl phosphate + ADP ⇌ 3-Phospho-D-glycerate + ATP  (cytosol)

8. Phosphoglycerate mutase, EC 5.4.2.1, 5.4.2.11, 5.4.2.12
   3-Phospho-D-glycerate ⇌ D-Glycerate 2-phosphate  (cytosol)

9. Enolase, EC 4.2.1.11
   D-Glycerate 2-phosphate ⇌ H2O + Phosphoenolpyruvate  (cytosol)

10. Diphosphoglycerate phosphatase
   2,3-Disphospho-D-glycerate + H2O ⇌ 3-Phospho-D-glycerate + Phosphate  (cytosol)

11. Diphosphoglyceromutase, EC 5.4.2.4
   3-Phospho-D-glyceroyl phosphate ⇌ 2,3-Disphospho-D-glycerate + H+  (cytosol)

12. Hemoglobin-23dpg binding
   2,3-Disphospho-D-glycerate + Hemoglobin ⇌ Deoxyhemoglobin  (cytosol)

13. L-lactate dehydrogenase, EC 1.1.1.27
   H+ + NADH + Pyruvate ⇌ L-Lactate + NAD+  (cytosol)

14. Adenylate kinase, EC 2.7.4.3
   2 ADP ⇌ AMP + ATP  (cytosol)

15. ATP maintenance requirement, EC 3.6.1.15, 3.6.1.3, 3.6.1.5
   ATP + H2O ⇌ ADP + H+ + Phosphate  (cytosol)

16. Demand NADH, EC 1.8.1.15
   NADH ⇌ H+ + NAD+  (cytosol)

17. Oxygen Loading (1)
   Hemoglobin + Oxygen ⇌ Oxyhemoglobin (1)  (cytosol)

18. Oxygen Loading (2)
   Oxyhemoglobin (1) + Oxygen ⇌ Oxyhemoglobin (2)  (cytosol)

19. Oxygen Loading (3)
   Oxyhemoglobin (2) + Oxygen ⇌ Oxyhemoglobin (3)  (cytosol)

20. Oxygen Loading (4)
   Oxyhemoglobin (3) + Oxygen ⇌ Oxyhemoglobin (4)  (cytosol)